Data on one enzyme class from the literature (BRENDA)

Natural substrates and products:
- adonixanthin + 2 reduced acceptor + 2 O2 -> (3S,3'S)-astaxanthin + 2 acceptor + 3 H2O (the enzyme is involved in biosynthesis of astaxanthin); Chromochloris zofingiensis, Chlamydomonas reinhardtii [Zhong 2011]
- zeaxanthin + 2 reduced acceptor + 2 O2 -> adonixanthin + 2 acceptor + 3 H2O (the enzyme is involved in biosynthesis of astaxanthin); Chromochloris zofingiensis, Chlamydomonas reinhardtii [Zhong 2011]

Substrates and products:
- adonixanthin + 2 reduced acceptor + 2 O2 -> (3S,3'S)-astaxanthin + 2 acceptor + 3 H2O (the enzyme shows high (about 85%) conversion rate from zeaxanthin to astaxanthin); Chlamydomonas reinhardtii [Zhong 2011]
- adonixanthin + 2 reduced acceptor + 2 O2 -> (3S,3'S)-astaxanthin + 2 acceptor + 3 H2O (the enzyme shows moderate (about 38%) conversion rate from zeaxanthin to astaxanthin); Chromochloris zofingiensis [Zhong 2011]
- zeaxanthin + 2 reduced acceptor + 2 O2 -> adonixanthin + 2 acceptor + 3 H2O (the enzyme shows high (about 85%) conversion rate from zeaxanthin to astaxanthin); Chlamydomonas reinhardtii [Zhong 2011]
- zeaxanthin + 2 reduced acceptor + 2 O2 -> adonixanthin + 2 acceptor + 3 H2O (the enzyme shows moderate (about 38%) conversion rate from zeaxanthin to astaxanthin); Chromochloris zofingiensis [Zhong 2011]

Function:
- metabolism (the enzyme is involved in biosynthesis of astaxanthin); Chromochloris zofingiensis, Chlamydomonas reinhardtii [Zhong 2011]

Cloning:
- expression in Escherichia coli; Chromochloris zofingiensis, Chlamydomonas reinhardtii [Zhong 2011]
- transgenic Arabidopsis thaliana expressing the beta-carotene ketolase from Chlamydomonas reinhardtii develop orange leaves which accumulate astaxanthin up to 2 mg/g dry weight with a 1.8fold increase in total carotenoids. The ketolases with high activity of converting zeaxanthin to astaxanthin triggers transgenic Arabidopsis to accumulate large amounts of astaxanthin in leaves and seeds; Chromochloris zofingiensis, Chlamydomonas reinhardtii [Zhong 2011]

Enzyme: EC 1.14.99.64: zeaxanthin 4-ketolase.
KEGG pathways: Biosynthesis of secondary metabolites; Carotenoid biosynthesis
MetaCyc pathways: astaxanthin biosynthesis (bacteria, fungi, algae)
Protein:
- BKT (Q4VKB4); Chlamydomonas reinhardtii [Zhong 2011]
- bkt/crto (Q5U931); Chromochloris zofingiensis [Zhong 2011]
Names used:
- beta-carotene/zeaxanthin ketolase; Chromochloris zofingiensis, Chlamydomonas reinhardtii [Zhong 2011]
- bkt (ambiguous); Chromochloris zofingiensis, Chlamydomonas reinhardtii [Zhong 2011]

References:
[Zhong 2011] Zhong, Y.; Huang, J.; Liu, J.; Li, Y.; Jiang, Y.; Xu, Z.; Sandmann, G.; Chen, F. Functional characterization of various algal carotenoid ketolases reveals that ketolating zeaxanthin efficiently is essential for high production of astaxanthin in transgenic Arabidopsis (2011), J. Exp. Bot., 62, 3659-3669 .